N-Acetyl-D-glucosamine 1-phosphate = N-Acetyl-D-glucosamine 6-phosphate ( Aminosugars metabolism )

Organism: Homo sapiens
Source: INOH (Pathway Commons 12) MI0020468

Steps:

Step 1. Isomerization
Inputs: N-Acetyl-D-glucosamine 1-phosphate
Outputs: N-Acetyl-D-glucosamine 6-phosphate
Reversible.
Location: cell
Enzyme or catalyst: PGM3
Where:
  N-Acetyl-D-glucosamine 1-phosphate = 2-acetamido-2-deoxy-D-glucopyranose 1-phosphate
Follows, from another pathway: UTP + N-Acetyl-D-glucosamine 1-phosphate = Pyrophosphate + UDP-N-acetyl-D-glucosamine ( Aminosugars metabolism )

Participating genes (1): PGM3